MNXR137265: Ferrochelatase, mitochondrial

Reaction: Protoporphyrin (MNXM1364477) = Heme (MNXM78362)
Not balanced or not checked.
Compounds:
- Protoporphyrin (MNXM1364477; seedM:cpd01476), C34H32N4O4, charge -2, SMILES C=CC1=C2/C=C3NC(=C\C4=N/C(=C\C5=N/C(=C\C(=C1C)N2)C(C)=C5CCC(=O)[O-])C(CCC(=O)[O-])=C4C)\C(C=C)=C\3C
- Heme (MNXM78362; seedM:cpd00028), C34H30FeN4O4, charge -2, SMILES C=CC1=C(C)C2=N/C1=C\C1=C(C)C(CCC(=O)[O-])=C3/C=C4\N=C(/C=C5/C(C)=C(C=C)/C(=C/2)N5[Fe]N13)C(C)=C4CCC(=O)[O-]

The same reaction in each source database:
- ModelSEED rxn12990 (Ferrochelatase, mitochondrial; Ferrochelatase; HEM15): Protoporphyrin = Heme
